Pathway figure: Potential mechanisms by which alcohol modulates Alzheimer’s disease (AD) pathology
Paper: Alcohol as a Modifiable Risk Factor for Alzheimer’s Disease—Evidence from Experimental Studies. Devaraj V. Chandrashekar, et al. Int J Mol Sci. 2023 Jun;24(11). PMC10253673, F1
Candidate Homo sapiens genes, from OCR of the figure and alias matching: BACE1, APP, CDK5, MTOR

Caption: Schematic representation of the potential mechanisms by which alcohol modulates Alzheimer’s disease (AD) pathology. Alcohol consumption can activate Toll-like receptors, which trigger the innate immune response, aggravate microglial activation, and cause neuroinflammation and neuronal cell death (1). Chronic alcohol intake can also activate the mTOR/Akt pathway, which phosphorylates GSK-3 and causes tau hyperphosphorylation, leading to neurodegeneration (2). Alcohol is also known to upregulate the CDK5 and GSK-3β kinase activities, leading to tau hyperphosphorylation (3). Alcohol is additionally known to alter the PKA/CREB signaling pathway and increase BACE-1 activity, leading to the upregulation and deposition of Aβ (4). Similarly, chronic alcohol intake can increase APP levels and BACE-1 activity, leading to increased Aβ production (5). Additionally, alcohol intake causes thiamine deficiency, which activates BACE-1 and microglial cells and triggers proinflammatory cytokine release, leading to Aβ accumulation (6). Chronic alcohol intake also dysregulates the cholinergic and endocannabinoid system, leading to cognitive decline (7). Chronic alcohol intake is additionally known to disrupt insulin signaling and impair the cholinergic system, increasing Aβ deposition, neuronal loss, and cognitive deficits (8). Alcohol intake is known to cause BBB (9) and microglial (10) dysfunction, which are significant drivers of AD pathology and cognitive deficits. Apart from these cerebral effects of alcohol, other potential mechanisms by which alcohol can modulate AD pathology include an increase in Aβ accumulation with aldehyde dehydrogenase deficiency and alterations in hepatic Aβ processing associated with liver injury. The latter may act as a source of brain Aβ. The figure was created using BioRender.com. Aβ, Amyloid beta; AD, Alzheimer’s disease; APP, amyloid precursor protein; BACE-1, β-Site APP-cleaving enzyme 1; BBB, blood–brain barrier; CDK5, cyclin-dependent kinase-5; CREB, cyclic adenosine monophosphate (cAMP) response element-binding protein; GSK3, glycogen synthase kinases; mTOR, mammalian target of rapamycin; PKA, protein kinase A
